Pcdhga5 (MGI:MGI:1935217)
Organism: Mus musculus
Type: Gene Ontology causal activity model

Annotated activities:
- Pcdhga5 has no recorded molecular function [no data found: GO_REF:0000015]
Other statements:
- Pcdhga5 (located in membrane) [direct assay: PMID 15347688]